ntn4 (ZFIN:ZDB-GENE-050310-1)
Organism: Danio rerio
Type: Gene Ontology causal activity model

Annotated activities:
- ntn4 acts causally upstream of or within blood vessel morphogenesis [mutant phenotype: PMID 22179604]